arsenic trisulfide
Homo sapiens, Comparative Toxicogenomics Database, MeSH C045816

Arsenic trisulfide affects the expression of mRNA:
- ABCF1, CCNG2, CHMP5 (PMID 12015082)

Arsenic trisulfide results in decreased expression of mRNA:
- CHMP5 (PMID 17708794)
- TERT (PMID 17643074)

Arsenic trisulfide results in decreased activity of protein:
- TERT (PMID 19811737)

Interactions in context:
- arsenic trisulfide results in increased degradation of and results in decreased expression of PML protein mutant form (PMID 12513809)
- arsenic trisulfide results in increased degradation of and results in decreased expression of RARA protein (PMID 12513809)
- arsenic trisulfide results in increased degradation of and results in decreased expression of RARA protein mutant form (PMID 12513809)
- TERT protein affects the susceptibility to arsenic trisulfide (PMID 17643074)
